AMP biosynthesis via salvage pathway in Porphyromonas gingivalis (strain ATCC BAA-308 / W83)

Class: Purine metabolism

Sub-pathway: AMP from ADP
Step 1 of 1: Adenylate kinase, gene adk (PG_0791), UniProt Q7MW54, EC 2.7.4.3
  AMP + ATP = 2 ADP [RHEA:12973]
  Location: Cytoplasm
  Evidence for the pathway: by sequence model
